Rex regulon
Dorea formicigenerans ATCC 27755, RegPrecise 3

Biological process: Energy metabolism
Effector: NADH
Regulator family: Rex
Regulator locus tag: DORFOR_01483
Regulog: Rex - Clostridia-3
Regulator type: Transcription factor
Regulation mode: repressor
Size: 10 genes in 9 operons
Method: comparative genomics reconstruction; positions are relative to the first gene's start codon

Regulated operons:
Operon adhE-stpK
  Sites: ATGATAAAAAATAAACAA at -150 (score 5.1); ATGTTAAAAAAATATCAT at -130 (score 5.2); TTGACAAATAATTAACGA at -105 (score 4.9)
  adhE (DORFOR_01318): Alcohol dehydrogenase (EC 1.1.1.1), Fe-dependent; Acetaldehyde dehydrogenase (EC 1.2.1.10)
  stpK (DORFOR_01317): Mn2+-dependent serine/threonine protein kinase
Operon pflB
  Site: TTGTCAATAGTTTAACAA at -160 (score 5)
  pflB (DORFOR_01508): Pyruvate formate-lyase (EC 2.3.1.54)
Operon por
  Site: TCGTTAATTTTGTATCAA at -133 (score 4.8)
  por (DORFOR_02415): Pyruvate-flavodoxin oxidoreductase (EC 1.2.7.-)
Operon ppsA
  Site: TTGACAAAAATATAACAA at -148 (score 5.2)
  ppsA (DORFOR_02389): Pyruvate,phosphate dikinase (EC 2.7.9.1)
Operon fba
  Site: TTGTTAAAAATATGACGA at -125 (score 5)
  fba (DORFOR_01112): Fructose-bisphosphate aldolase class II (EC 4.1.2.13)
Operon pckA
  Site: TTGTTAAAAATTTATTGA at -118 (score 4.8)
  pckA (DORFOR_01796): Phosphoenolpyruvate carboxykinase [ATP] (EC 4.1.1.49)
Operon ladH
  Site: TTGTTAAAATAAAAACAT at -57 (score 5.1)
  ladH (DORFOR_00826): Lactaldehyde reductase (EC 1.1.1.77)
Operon gap
  Site: TTGATGAATCTTTAACAA at -89 (score 4.7)
  gap (DORFOR_01431): NAD-dependent glyceraldehyde-3-phosphate dehydrogenase (EC 1.2.1.12)
Operon bdh
  Sites: GCGTTAAATTATTATCAA at -76 (score 4.9); GTGATAAAAATTTAACGC at -43 (score 4.5)
  bdh (DORFOR_01493): Butanol dehydrogenase; Butyraldehyde dehydrogenase
